Module M25: biotin biosynthetic process
Escherichia coli str. K-12 substr. MG1655, Abasy Atlas

Enriched processes: biotin biosynthetic process (GO:0009102, q = 4.3e-13)
Method: natural decomposition of the regulatory network into locally independent modules

Genes:
- bioA: adenosylmethionine-8-amino-7-oxononanoate aminotransferase monomer
- bioB: biotin synthase monomer
- bioC: malonyl-[acp] methyltransferase
- bioD1
- bioF: 8-amino-7-oxononanoate synthase monomer
- birA: bifunctional biotin-[acetyl-CoA-carboxylase] ligase and transcriptional repressor
